EC 1.1.1.422: pseudoephedrine dehydrogenase

Class: Oxidoreductases (EC 1.-.-.-) > Acting on the CH-OH group of donors (EC 1.1.-.-) > With NAD(+) or NADP(+) as acceptor (EC 1.1.1.-)
Reaction catalysed:
- (1S,2S)-pseudoephedrine + NAD(+) = (S)-2-methylamino-1-phenylpropan-1-one + NADH + H(+)
Rhea reactions: (1S,2S)-pseudoephedrine + NAD(+) = (S)-2-methylamino-1-phenylpropan-1-one + NADH + H(+) (RHEA:62396); (1S,2R)-ephedrine + NAD(+) = (R)-2-methylamino-1-phenylpropan-1-one + NADH + H(+) (RHEA:64056); (S)-phenylacetylcarbinol + NAD(+) = 1-phenyl-1,2-propanedione + NADH + H(+) (RHEA:64060)
Comments:
- The enzyme, characterized from the bacterium Arthrobacter sp. TS-15, acts on a broad range of different aryl-alkyl ketones, such as haloketones, ketoamines, diketones, and ketoesters.
- It accepts various types of aryl groups including phenyl-, pyridyl-, thienyl-, and furyl-rings, but the presence of an aromatic ring is essential for the activity.
- In addition, the presence of a functional group on the alkyl chain, such as an amine, a halogen, or a ketone, is also crucial.
- The enzyme exhibits a strict anti-Prelog enantioselectivity.
- When acting on diketones, it catalyzes the reduction of only the keto group closest to the ring, with no further reduction to the diol. cf. EC 1.1.1.423.

Swiss-Prot proteins (1 in 1 organisms):
- Arthrobacter sp. (strain TS-15): EU811_20440 (P0DY79)
